PFDN6: pathway-derived functional interactions
Reactome functional interaction network. Organism: Homo sapiens.

PFDN6 is functionally linked, without direction, to [same complex, shared input] ACTB, TUBA1A, TUBA1C, TUBA3D, TUBA4A, TUBB1, TUBB2A, TUBB2B, TUBB3, TUBB4A, TUBB4B, TUBB6.
PFDN6 is functionally linked, without direction, to [same complex] PFDN1, PFDN2, PFDN4, PFDN5, VBP1.
PFDN6 is functionally linked, without direction, to [shared input] CCT2, CCT3, CCT4, CCT5, CCT6A, CCT7, CCT8, TCP1.